Organism: Homo sapiens

Ligands in cell-cell communication lists:
L-Glutamine: listed by MEBOCOST; metabolite transporter; PMID 26724577

Receptor: SLC38A7
Protein name: Sodium-coupled neutral amino acid transporter 7